Relations of Homo sapiens TUBA1A in PhosphoSitePlus, through Pathway Commons

TUBA1A has its phosphorylation controlled by PRKCA [PMID 30176291].